Data on one enzyme class from the literature (BRENDA)
Natural substrates and products in Streptomyces sp.: geranyl diphosphate + 2-O-methyl-3-methylflaviolin -> diphosphate + 7-[[(2E)-3,7-dimethylocta-2,6-dien-1-yl]oxy]-5-hydroxy-2-methoxy-3-methylnaphthalene-1,4-dione (the enzyme is involved in biosynthesis of the polyketide-isoprenoid furaquinocin. It catalyses the transfer of a geranyl group to 2-O-methyl-3-methyl-flaviolin to yield 7-[[(2E)-3,7-dimethylocta-2,6-dien-1-yl]oxy]-5-hydroxy-2-methoxy-3-methylnaphthalene-1,4-dione and 6-(3,7-dimethylocta-1,6-dien-3-yl)-5,7-dihydroxy-2-methoxy-3-methylnaphthalene-1,4-dione in a 1:10 ratio) [Kumano 2010]
Substrates and products in Streptomyces sp.: dimethylallyl diphosphate + flaviolin -> ? [Kumano 2010]; geranyl diphosphate + 1,3-dihydroxynaphthalene -> ? [Kumano 2010]; geranyl diphosphate + 2-O-methyl-3-methylflaviolin -> diphosphate + 7-[[(2E)-3,7-dimethylocta-2,6-dien-1-yl]oxy]-5-hydroxy-2-methoxy-3-methylnaphthalene-1,4-dione (the enzyme catalyses the transfer of a geranyl group to 2-O-methyl-3-methyl-flaviolin to yield 7-[[(2E)-3,7-dimethylocta-2,6-dien-1-yl]oxy]-5-hydroxy-2-methoxy-3-methylnaphthalene-1,4-dione and 6-(3,7-dimethylocta-1,6-dien-3-yl)-5,7-dihydroxy-2-methoxy-3-methylnaphthalene-1,4-dione in a 1:10 ratio) [Kumano 2010]; geranyl diphosphate + flaviolin -> diphosphate + 3-[(2E)-3,7-dimethylocta-2,6-dien-1-yl]-2,5,7-trihydroxynaphthalene-1,4-dione (i.e. 2,5,7-trihydroxynaphthalene-1,4-dione. The kcat/Km of the prenylation of flaviolin is significantly higher than that of the prenylation of the natural substrate 2-O-methyl-3-methylflaviolin) [Kumano 2010]; geranyl diphosphate + flaviolin -> diphosphate + 3-(3,7-dimethylocta-1,6-dien-3-yl)-2,5,7-trihydroxynaphthalene-1,4-dione [Kumano 2010]
Metals and ions in Streptomyces sp.: Mg2+ (addition of 5 mM MgCl2 results in only a 30% increase in activity) [Kumano 2010]; the reaction proceeds independently of divalent cations [Kumano 2010]
KM in Streptomyces sp.: 0.048 mM for flaviolin (pH 7.5, 30°C, cosubstrate geranyl diphosphate) [Kumano 2010]; 0.054 mM for 2-O-methyl-3-methylflaviolin (pH 7.5, 30°C, cosubstrate geranyl diphosphate) [Kumano 2010]; 0.059 mM for geranyl diphosphate (pH 7.5, 30°C, cosubstrate: flaviolin) [Kumano 2010]; 0.063 mM for geranyl diphosphate (pH 7.5, 30°C, cosubstrate: 1,3-dihydroxynaphthalene) [Kumano 2010]; 0.098 mM for geranyl diphosphate (pH 7.5, 30°C, cosubstrate: 2-methoxy-3-methylflaviolin) [Kumano 2010]; 0.32 mM for 1,3-dihydroxynaphthalene (pH 7.5, 30°C, cosubstrate geranyl diphosphate) [Kumano 2010]; 0.35 mM for flaviolin (pH 7.5, 30°C, cosubstrate dimethylallyl diphosphate) [Kumano 2010]; 0.72 mM for dimethylallyl diphosphate (pH 7.5, 30°C, cosubstrate: flaviolin) [Kumano 2010]
kcat in Streptomyces sp.: 0.00013 s-1 for 1,3-dihydroxynaphthalene (pH 7.5, 30°C, cosubstrate geranyl diphosphate) [Kumano 2010]; 0.00066 s-1 for 2-O-methyl-3-methylflaviolin (pH 7.5, 30°C, cosubstrate geranyl diphosphate) [Kumano 2010]; 0.00087 s-1 for flaviolin (pH 7.5, 30°C, cosubstrate dimethylallyl diphosphate) [Kumano 2010]; 0.028 s-1 for flaviolin (pH 7.5, 30°C, cosubstrate geranyl diphosphate) [Kumano 2010]
kcat/KM in Streptomyces sp.: 0.00041 mM-1 s-1 for 1,3-dihydroxynaphthalene (pH 7.5, 30°C, cosubstrate geranyl diphosphate) [Kumano 2010]; 0.0025 mM-1 s-1 for flaviolin (pH 7.5, 30°C, cosubstrate dimethylallyl diphosphate) [Kumano 2010]; 0.012 mM-1 s-1 for 2-O-methyl-3-methylflaviolin (pH 7.5, 30°C, cosubstrate geranyl diphosphate) [Kumano 2010]; 0.58 mM-1 s-1 for flaviolin (pH 7.5, 30°C, cosubstrate geranyl diphosphate) [Kumano 2010]
Function in Streptomyces sp.: malfunction (Streptomyces albus transformant (pWHMFur2_del7) harboring the furaquinocin biosynthetic gene cluster lacking the fur7 gene does not produce furaquinocin but synthesizes the novel intermediate 2-O-methyl-3-methyl-flaviolin. When 6-prenyl-2-methoxy-3-methyl-flaviolin is added to the culture medium of Streptromyces albus/pWHM-Fur2_del7, furaquinocin production is restored) [Kumano 2010]; physiological function (the enzyme is involved in biosynthesis of the polyketide-isoprenoid furaquinocin) [Kumano 2010]
pH optimum in Streptomyces sp.: 7.5 (assay at) [Kumano 2010]
Temperature optimum in Streptomyces sp.: 30 °C (assay at) [Kumano 2010]
Cloning in Streptomyces sp.: expression in Escherichia coli [Kumano 2010]

Enzyme: EC 2.5.1.125: 7-geranyloxy-5-hydroxy-2-methoxy-3-methylnaphthalene-1,4-dione synthase.
Synonyms: Fur7
Protein in Streptomyces sp.: studied in [Kumano 2010]
Names used in Streptomyces sp.: Fur7 [Kumano 2010]
Protein in Streptomyces sp. KO-3988: studied in [Kumano 2010]

References:
[Kumano 2010] Kumano, T.; Tomita, T.; Nishiyama, M.; Kuzuyama, T. Functional characterization of the promiscuous prenyltransferase responsible for furaquinocin biosynthesis: identification of a physiological polyketide substrate and its prenylated reaction products (2010), J. Biol. Chem., 285, 39663-39671.